PTMA (prothymosin alpha)
Homo sapiens, CollecTRI2

Regulator class: candidate transcription cofactor
Content: signed links from curated resources and from text mining of abstracts (ExTRI2); counts in brackets are statements of an increase or a decrease

Activated targets (12):
- ACTA1 (actin alpha 1, skeletal muscle): ExTRI2; PMID 29088825
- CCNG1 (cyclin G1): ExTRI2; PMID 16540664
- TP53 (tumor protein p53): ExTRI2 (2 up, 0 down); PMID 16540664
- MDM2 (MDM2 proto-oncogene): ExTRI2; PMID 16540664
- CDKN1A (cyclin dependent kinase inhibitor 1A): ExTRI2, TRRUST; PMID 16540664
- PTEN (phosphatase and tensin homolog): ExTRI2 (2 up, 0 down); PMID 30719818
- MMP9 (matrix metallopeptidase 9): ExTRI2 (2 up, 0 down); PMID 23695700, 29088825
- IDO2 (indoleamine 2,3-dioxygenase 2): TRRUST; PMID 21176371, 21575365
- TRIM21 (tripartite motif containing 21): ExTRI2; PMID 30719818
- IDO1 (indoleamine 2,3-dioxygenase 1): TRRUST; PMID 21176371, 21575365
- MMP2 (matrix metallopeptidase 2): ExTRI2; PMID 23695700
- STAT3 (signal transducer and activator of transcription 3): ExTRI2; PMID 33872798

Repressed targets (3):
- SMAD4 (SMAD family member 4): ExTRI2; PMID 29088825
- TLR4 (toll like receptor 4): ExTRI2; PMID 26364961
- TLR9 (toll like receptor 9): TRRUST; PMID 21176371, 21575365

Targets with no sign in the literature, given a positive sign by the database's default rules (5):
- TNF (tumor necrosis factor): ExTRI2; PMID 12579833
- ESR1 (estrogen receptor 1): ExTRI2; PMID 16008753
- EEF2 (eukaryotic translation elongation factor 2): ExTRI2; PMID 10373476
- CCND1 (cyclin D1): ExTRI2; PMID 16008753
- IFNG (interferon gamma): ExTRI2; PMID 12579833
